# IQGAP1
Type: protein
Organism: Homo sapiens
Identifier: P46940
Protein name: Ras GTPase-activating-like protein IQGAP1

Curated causal relations that act on it:
1. CLASP2 (CLIP-associating protein 2) up-regulates the activity of IQGAP1 by binding.
  Evidence (PMID 19638411; Chlorocebus aethiops, COS cell): IQGAP1 is a novel CLASP2-interacting protein  nonphosphorylated CLASP2 on microtubules is allowed to associate with IQGAP1 for the coupling of microtubules to actin filaments at the front of migrating cells.
2. MAP4K3 (Mitogen-activated protein kinase kinase kinase kinase 3) up-regulates the activity of IQGAP1 by phosphorylation at Ser480 (NTVWKQLsSSVTGLT).
  Evidence (PMID 31431460; in vitro): GLK directly phosphorylated IQGAP1 at Ser-480 enhancing Cdc42 activation and subsequent cell migration.
3. MET (Hepatocyte growth factor receptor) up-regulates the activity of IQGAP1 by phosphorylation at Tyr1510 (LVKLQQTyAALNSKA).
  Evidence (PMID 33087447; Homo sapiens, MDA-MB-231 cell): IQGAP1 was phosphorylated exclusively on Tyr-1510 under conditions with enhanced MET or c-Src signaling, including in human lung cancer cell lines. This phosphorylation was significantly reduced by chemical inhibitors of MET or c-Src or by siRNA-mediated knockdown of MET.
4. PRKCA (Protein kinase C alpha type) up-regulates IQGAP1 by phosphorylation at Ser1443 (DKMKKSKsVKEDSNL).
  Evidence (PMID 15355962; Homo sapiens): Using a mass spectrometry-based assay, we show that egf induces phosphorylation of iqgap1 ser(1443), a residue known to be phosphorylated by pkcthe nonphosphorylatable iqgap1 s1441a/s1443a had no effect. In contrast, the s1441e/s1443d mutation markedly enhanced the ability of iqgap1 to induce neurite outgrowth.
  Evidence (PMID 21349850; Homo sapiens): Using a mass spectrometry-based assay, we show that egf induces phosphorylation of iqgap1 ser(1443), a residue known to be phosphorylated by pkcthe nonphosphorylatable iqgap1 s1441a/s1443a had no effect. In contrast, the s1441e/s1443d mutation markedly enhanced the ability of iqgap1 to induce neurite outgrowth.
  Evidence (PMID 15695813; Homo sapiens, breast cancer cell, neuron): Using a mass spectrometry-based assay, we show that egf induces phosphorylation of iqgap1 ser(1443), a residue known to be phosphorylated by pkcthe nonphosphorylatable iqgap1 s1441a/s1443a had no effect. In contrast, the s1441e/s1443d mutation markedly enhanced the ability of iqgap1 to induce neurite outgrowth.
5. PRKCE (Protein kinase C epsilon type) up-regulates IQGAP1 by phosphorylation at Ser1443 (DKMKKSKsVKEDSNL).
  Evidence (PMID 15355962; Homo sapiens): Using a mass spectrometry-based assay, we show that egf induces phosphorylation of iqgap1 ser(1443), a residue known to be phosphorylated by pkcthe nonphosphorylatable iqgap1 s1441a/s1443a had no effect. In contrast, the s1441e/s1443d mutation markedly enhanced the ability of iqgap1 to induce neurite outgrowth.
  Evidence (PMID 15695813; Homo sapiens): Using a mass spectrometry-based assay, we show that egf induces phosphorylation of iqgap1 ser(1443), a residue known to be phosphorylated by pkcthe nonphosphorylatable iqgap1 s1441a/s1443a had no effect. In contrast, the s1441e/s1443d mutation markedly enhanced the ability of iqgap1 to induce neurite outgrowth.
  Evidence (PMID 21349850; Homo sapiens): Using a mass spectrometry-based assay, we show that egf induces phosphorylation of iqgap1 ser(1443), a residue known to be phosphorylated by pkcthe nonphosphorylatable iqgap1 s1441a/s1443a had no effect. In contrast, the s1441e/s1443d mutation markedly enhanced the ability of iqgap1 to induce neurite outgrowth.
6. SRC (Proto-oncogene tyrosine-protein kinase Src) up-regulates the activity of IQGAP1 by phosphorylation at Tyr1510 (LVKLQQTyAALNSKA).
  Evidence (PMID 33087447; Homo sapiens, MDA-MB-231 cell): IQGAP1 was phosphorylated exclusively on Tyr-1510 under conditions with enhanced MET or c-Src signaling, including in human lung cancer cell lines. This phosphorylation was significantly reduced by chemical inhibitors of MET or c-Src or by siRNA-mediated knockdown of MET.
7. NBEAL2 (Neurobeachin-like protein 2) down-regulates IQGAP1 (indirect).
  Evidence (PMID 29187380; Mus musculus, blood platelet): We found that the level of Iqgap1, a protein that stabilizes the active forms of Cdc42 and Rac1, was also significantly higher in Nbeal2−/− platelets